# ent-kaur-16-ene,[reduced NADPH---hemoprotein reductase]:oxygen oxidoreductase (hydroxylating)
KEGG reaction R06291

[Equation]
ent-Kaurene + [Reduced NADPH---hemoprotein reductase] + Oxygen <=> Kaur-16-en-18-ol + [Oxidized NADPH---hemoprotein reductase] + H2O

[Compounds]
  H2O (C00001, H2O)
  Oxygen (C00007, O2)
  [Reduced NADPH---hemoprotein reductase] (C03024)
  [Oxidized NADPH---hemoprotein reductase] (C03161)
  ent-Kaurene (C06090, C20H32)
  Kaur-16-en-18-ol (C11872, C20H32O)

[Substrate-product pairs]
  ent-Kaurene / Kaur-16-en-18-ol (RC00257)

[Pathways]
  Diterpenoid biosynthesis (map00904)
  Metabolic pathways (map01100)
  Biosynthesis of secondary metabolites (map01110)

[Modules]
  Gibberellin A12 biosynthesis, plants, GAPP => GA12 (M00927)
  Gibberellin A1 biosynthesis, GGPP => GA1 (M00929)

[Enzymes]
  ent-kaurene monooxygenase (EC 1.14.14.86)

[Orthologs]
  ent-kaurene oxidase (GA3, CYP701, K04122): Arabidopsis GA3
  ent-kaurene oxidase (CYP503, K21292)

[Comment]
  the first step of three-step reaction (see R10066, R06291+R06292+R06293)

[Cross-references]
  RHEA: 13048
